# RFX complex
Type: complex
Organism: Homo sapiens
Identifier: SIGNOR-C104
Members: RFXAP, RFXANK, RFX5

Targets:
- RFX complex (complex) increases the expression of HLA-DMA by transcriptional regulation (indirect). PMID 11258423
- RFX complex (complex) increases the expression of HLA-DMB by transcriptional regulation (indirect). PMID 11258423, PMID 11889043
- RFX complex (complex) increases the expression of HLA-DOA by transcriptional regulation (indirect). PMID 11258423
- RFX complex (complex) increases the expression of HLA-DOB by transcriptional regulation (indirect). PMID 11258423
- RFX complex (complex) increases the expression of HLA-DPA1 by transcriptional regulation (indirect). PMID 11258423
- RFX complex (complex) increases the expression of HLA-DPB1 by transcriptional regulation (indirect). PMID 11258423, PMID 11889043
- RFX complex (complex) increases the expression of HLA-DQA1 by transcriptional regulation (indirect). PMID 11258423
- RFX complex (complex) increases the expression of HLA-DQA2 by transcriptional regulation (indirect). PMID 11258423
- RFX complex (complex) increases the expression of HLA-DQB1 by transcriptional regulation (indirect). PMID 11258423
- RFX complex (complex) increases the expression of HLA-DQB2 by transcriptional regulation (indirect). PMID 11258423
- RFX complex (complex) increases the expression of HLA-DRA by transcriptional regulation (indirect). PMID 11258423, PMID 11889043
- RFX complex (complex) increases the expression of HLA-DRB1 by transcriptional regulation. PMID 11258423
- RFX complex (complex) increases the expression of HLA-DRB3 by transcriptional regulation (indirect). PMID 11258423
- RFX complex (complex) increases the expression of HLA-DRB4 by transcriptional regulation (indirect). PMID 11258423
- RFX complex (complex) increases the expression of HLA-DRB5 by transcriptional regulation (indirect). PMID 11258423